Drug: Donepezil hydrochloride (JP18/USP)
KEGG drug D00670
Also called: Aricept (TN)

## Properties
Formula: C24H29NO3. HCl
Exact mass: 415.1914
Mol weight: 415.95

## Efficacy
Dementia therapeutic agent, Acetylcholinesterase inhibitor

## Diseases
Dementia of the Alzheimer's type

## Targets
ACHE

## Pathways of the targets
Glycerophospholipid metabolism (hsa00564)
Cholinergic synapse (hsa04725)

## Metabolism
Enzyme: CYP3A4; CYP2D6

## Class
Neuropsychiatric agent
DG01595  Cholinesterase inhibitor
DG01593  Acetylcholinesterase inhibitor
DG01968  Antidementia agent
Metabolizing enzyme substrate
DG01644  CYP2D6 substrate
DG01633  CYP3A/CYP3A4 substrate
DG02913  CYP3A4 substrate

## Products
DONEPEZIL (A-S Medication Solutions), DONEPEZIL (American Health Packaging), DONEPEZIL (Camber Pharmaceuticals), DONEPEZIL (Quallent Pharmaceuticals Health LLC), DONEPEZIL (REMEDYREPACK), DONEPEZIL HYDROCHLORIDE (A-S Medication Solutions), DONEPEZIL HYDROCHLORIDE (A-S Medication Solutions), DONEPEZIL HYDROCHLORIDE (A-S Medication Solutions), DONEPEZIL HYDROCHLORIDE (ACI Healthcare USA), DONEPEZIL HYDROCHLORIDE (Alembic Pharmaceuticals Limited), DONEPEZIL HYDROCHLORIDE (Alembic Pharmaceuticals), DONEPEZIL HYDROCHLORIDE (Aurobindo Pharma Limited), DONEPEZIL HYDROCHLORIDE (Bryant Ranch Prepack), DONEPEZIL HYDROCHLORIDE (Bryant Ranch Prepack), DONEPEZIL HYDROCHLORIDE (Bryant Ranch Prepack), DONEPEZIL HYDROCHLORIDE (Bryant Ranch Prepack), DONEPEZIL HYDROCHLORIDE (Bryant Ranch Prepack), DONEPEZIL HYDROCHLORIDE (Bryant Ranch Prepack), DONEPEZIL HYDROCHLORIDE (Bryant Ranch Prepack), DONEPEZIL HYDROCHLORIDE (Bryant Ranch Prepack), DONEPEZIL HYDROCHLORIDE (Bryant Ranch Prepack), DONEPEZIL HYDROCHLORIDE (Bryant Ranch Prepack), DONEPEZIL HYDROCHLORIDE (Bryant Ranch Prepack), DONEPEZIL HYDROCHLORIDE (Bryant Ranch Prepack), DONEPEZIL HYDROCHLORIDE (Bryant Ranch Prepack), DONEPEZIL HYDROCHLORIDE (Bryant Ranch Prepack), DONEPEZIL HYDROCHLORIDE (Bryant Ranch Prepack), DONEPEZIL HYDROCHLORIDE (Cadila Pharmaceuticals Limited), DONEPEZIL HYDROCHLORIDE (Cardinal Health 107), DONEPEZIL HYDROCHLORIDE (Coupler LLC), DONEPEZIL HYDROCHLORIDE (DirectRx), DONEPEZIL HYDROCHLORIDE (Direct_Rx), DONEPEZIL HYDROCHLORIDE (Dr. Reddys Laboratories Limited), DONEPEZIL HYDROCHLORIDE (Dr. Reddys Laboratories Limited), DONEPEZIL HYDROCHLORIDE (Edenbridge Pharmaceuticals LLC.), DONEPEZIL HYDROCHLORIDE (Golden State Medical Supply), DONEPEZIL HYDROCHLORIDE (Golden State Medical Supply), DONEPEZIL HYDROCHLORIDE (Hisun Pharmaceuticals USA), DONEPEZIL HYDROCHLORIDE (Lupin Pharmaceuticals), DONEPEZIL HYDROCHLORIDE (Macleods Pharmaceuticals Limited), DONEPEZIL HYDROCHLORIDE (Major Pharmaceuticals), DONEPEZIL HYDROCHLORIDE (NCS HealthCare of KY), DONEPEZIL HYDROCHLORIDE (NCS HealthCare of KY), DONEPEZIL HYDROCHLORIDE (PD-Rx Pharmaceuticals), DONEPEZIL HYDROCHLORIDE (Preferred Pharmaceuticals), DONEPEZIL HYDROCHLORIDE (Preferred Pharmaceuticals), DONEPEZIL HYDROCHLORIDE (Proficient Rx LP), DONEPEZIL HYDROCHLORIDE (Proficient Rx LP), DONEPEZIL HYDROCHLORIDE (REMEDYREPACK), DONEPEZIL HYDROCHLORIDE (REMEDYREPACK), DONEPEZIL HYDROCHLORIDE (Rising Pharma Holdings), DONEPEZIL HYDROCHLORIDE (ScieGen Pharmaceuticals), DONEPEZIL HYDROCHLORIDE (Solco Healthcare US), DONEPEZIL HYDROCHLORIDE (Solco Healthcare US), DONEPEZIL HYDROCHLORIDE (Sun Pharmaceutical Industries), DONEPEZIL HYDROCHLORIDE (Torrent Pharmaceuticals Limited), DONEPEZIL HYDROCHLORIDE (Unichem Pharmaceuticals (USA)), DONEPEZIL HYDROCHLORIDE (Upsher-Smith Laboratories)

## Classification
Anatomical Therapeutic Chemical (ATC) classification > N NERVOUS SYSTEM > N06 PSYCHOANALEPTICS > N06D ANTI-DEMENTIA DRUGS > N06DA Anticholinesterases > N06DA02 Donepezil
USP drug classification > Antidementia Agents > Cholinesterase Inhibitors > Donepezil
Therapeutic category of drugs in Japan > 1  Agents affecting nervous system and sensory organs > 11  Agents affecting central nervous system > 119  Miscellaneous > 1190  Miscellaneous
Drug groups > Neuropsychiatric agent > DG01595  Cholinesterase inhibitor > DG01593  Acetylcholinesterase inhibitor > DG00983  Donepezil
Drug groups > Neuropsychiatric agent > DG01968  Antidementia agent > DG00983  Donepezil
Drug groups > Metabolizing enzyme substrate > DG01644  CYP2D6 substrate > DG00983  Donepezil
Drug groups > Metabolizing enzyme substrate > DG01633  CYP3A/CYP3A4 substrate > DG02913  CYP3A4 substrate > DG00983  Donepezil
Drug classes > Neuropsychiatric agent > DG01968  Antidementia agent
Target-based classification of drugs > Enzymes > Hydrolases (EC3) > Carboxylic-ester hydrolases > ACHE
Drugs listed in the Japanese Pharmacopoeia > Chemicals
Drug metabolizing enzymes and transporters [br08309.html] > Drug metabolizing enzymes

## Comment
Therapeutic category: 1190
ATC code: N06DA02
Chemical structure group: DG00983
Product (DG00983): D07869<JP> D00670<JP/US>
Product (mixture): D11387<US>

## Cross-references
CAS: 120011-70-3
PubChem: 7847736
ChEBI: 4696
LigandBox: D00670
NIKKAJI: J567.261I
